Type: protein
Organism: Homo sapiens

Curated causal relations that act on it:
1. TWIST1 (Twist-related protein 1) increases the expression of [this protein] by transcriptional regulation (indirect).
  Evidence (PMID 19051271; Homo sapiens, HGC-27 cell): we performed microarray analysis to compare the gene expression profiles in HGC-27 cells, with or without small interfering RNA (siRNA)-mediated depletion of TWIST. Our results showed that NF1, RAP1A, SRPX, RBL2, PFDN4, ILK, F2R, ERBB3, and MYB were up-regulated, whereas [this protein], FOS, GDF15, NR2F1, ATM, and CTPS were down-regulated after TWIST depletion
2. TWIST2 (Twist-related protein 2) increases the expression of [this protein] by transcriptional regulation (indirect).
  Evidence (PMID 19051271; Homo sapiens, HGC-27 cell): we performed microarray analysis to compare the gene expression profiles in HGC-27 cells, with or without small interfering RNA (siRNA)-mediated depletion of TWIST. Our results showed that NF1, RAP1A, SRPX, RBL2, PFDN4, ILK, F2R, ERBB3, and MYB were up-regulated, whereas [this protein], FOS, GDF15, NR2F1, ATM, and CTPS were down-regulated after TWIST depletion
3. hexestrol (chemical) down-regulates [this protein] by chemical inhibition.
  Evidence (Other; Homo sapiens; Selleck)

Regulated entity: AKR1C2
Identifier: P52895
Protein name: Aldo-keto reductase family 1 member C2